MID1 (SGD:S000005235)
Organism: Saccharomyces cerevisiae S288C
Type: Gene Ontology causal activity model

Annotated activities:
- MID1 has calcium channel activity [PMID 9343395]
- MID1 acts in calcium ion transport [PMID 10958666]
- MID1 has stretch-activated, monoatomic cation-selective, calcium channel activity [PMID 10436155]
Other statements:
- MID1 (located in endoplasmic reticulum) [PMID 14729456]
- MID1 (located in plasma membrane) [PMID 10958666]